# Tolazamide (JAN/USP/INN)
KEGG drug D00379
Also called: Tolinase (TN)

## Properties
Formula: C14H21N3O3S
Exact mass: 311.1304
Mol weight: 311.40

## Efficacy
Antidiabetic, Hypoglycemic, Sulfonylurea receptor agonist

## Diseases
Type II diabetes mellitus

## Targets
ABCC8(SUR1)/KCNJ11(KIR6.2)

## Pathways of the targets
ABC transporters (hsa02010)
Insulin secretion (hsa04911)
Type II diabetes mellitus (hsa04930)

## Class
Antidiabetic agent
DG01508  Sulfonylurea receptor agonist
DG01734  Sulfonylurea
DG02044  Hypoglycemic agent
DG01734  Sulfonylurea

## Classification
Anatomical Therapeutic Chemical (ATC) classification > A ALIMENTARY TRACT AND METABOLISM > A10 DRUGS USED IN DIABETES > A10B BLOOD GLUCOSE LOWERING DRUGS, EXCL. INSULINS > A10BB Sulfonylureas > A10BB05 Tolazamide
Drug groups > Antidiabetic agent > DG01508  Sulfonylurea receptor agonist > DG01734  Sulfonylurea
Drug groups > Antidiabetic agent > DG02044  Hypoglycemic agent > DG01734  Sulfonylurea
Target-based classification of drugs > Transporters > ABC transporters > ABCC subfamily > ABCC8(SUR1)/KCNJ11(KIR6.2)

## Comment
Sulfonylurea
ATC code: A10BB05

## Cross-references
CAS: 1156-19-0
PubChem: 7847445
ChEBI: 9613
LigandBox: D00379
NIKKAJI: J3.663C
